Pathway figure: Physiological Electric Field: A Potential Construction Regulator of Human Brain Organoids
Paper: Physiological Electric Field: A Potential Construction Regulator of Human Brain Organoids. Xiyao Yu, et al. Int J Mol Sci. 2022 Apr;23(7):3877. PMC8999182, F4
Candidate Homo sapiens genes, from OCR of the figure and alias matching: CTNNB1, EGFR, TIAM1, RAC1, RHO, CDC42
Candidate Mus musculus genes, from OCR of the figure and alias matching: Os, Ctnnb1, Egfr, Tiam1, Rac1, Rho, Cdc42

Caption: Bioelectrical signals can activate ion channels, some voltage-sensitive genes, or receptors on cell membranes to initiate the downstream signaling pathways, thus producing various biological responses. The influx of Na+ and Ca2+ leads to the formation of ion gradients along or against the direction of EF. This will eventually lead to cell polarization and cytoskeleton redistribution. EF stimulation also induces EGFR activation in a ligand-independent manner. This triggers the downstream MAPK system, which leads to MAPK/ERK activation, cytoskeleton reorganization, and directed migration. When NSCs halt cell proliferation and initiate cell differentiation, PI3K/AKT signaling has crosstalk with the Wnt/GSK-3β/β-catenin signaling pathway through GSK-3β, promoting the accumulation of β-catenin and ultimately determining the differentiation of cells into neurons. EF can affect the NMDAR ligand gate and then activate the NMDAR/Rac1/actin signaling pathway to regulate cell migration. EF-stimulated AChR regulates directional cell migration and promotes neurite extension through different downstream signaling pathways.
